MUC17 inhibits the progression of human gastric cancer by limiting inflammatory responses
Mucin 17 inhibits the progression of human gastric cancer by limiting inflammatory responses through a MYH9-p53-RhoA regulatory feedback loop. Bing Yang, et al. J Exp Clin Cancer Res. 2019;38:283. PMC6604468, Fig. 7

Schematic of MUC17 inhibits the progression of human gastric cancer by limiting inflammatory responses. Inflammatory factors induce the expression of MUC17 through upregulating CDX1. MUC17 is dependent on its conserved epidermal growth factor domain and on downstream sequences to enable its interaction with myosin-9, resulting in a sustained regulatory feedback loop between myosin-9, p53, and RhoA, and then activation of p38 to negatively regulate the NFκB pathway in GC cells. Inflammatory factor promotes cancer cell growth through activating NFκB pathway, hence, MUC17 can limiting inflammatory responses

Text mining of the figure suggests these Homo sapiens genes: MUC17, RHO, CDX1
